Ortholog: HIV Tat-specific factor 1
KEGG ortholog K13093
Symbol: HTATSF1

[Functional classification]
KEGG Orthology (KO) > Brite Hierarchies > Protein families: genetic information processing > Spliceosome
Spliceosome > Complex A > Other components > Complex A specific factors

[Genes in model organisms]
Homo sapiens (human): HTATSF1
Mus musculus (house mouse): Htatsf1
Drosophila melanogaster (fruit fly): barc
Caenorhabditis elegans (nematode): cus-2
Saccharomyces cerevisiae (budding yeast): CUS2
Arabidopsis thaliana (thale cress): ELF9
Rattus norvegicus (rat): Htatsf1
Danio rerio (zebrafish): htatsf1
Schizosaccharomyces pombe (fission yeast): uap2
Oryza sativa japonica (Japanese rice): 4336279

[References]
Zhou Q and Sharp PA. Tat-SF1: cofactor for stimulation of transcriptional elongation by HIV-1 Tat. Science 274:605-10 (1996) PMID:8849451
